mannosylglucosyl-3-phosphoglycerate synthase
Rhea reaction RHEA:31323

Enzyme classification: EC 2.4.1.270, mannosylglucosyl-3-phosphoglycerate synthase
Equation: (2R)-2-O-(alpha-D-glucopyranosyl)-3-phospho-glycerate + GDP-alpha-D-mannose = (2R)-2-O-[alpha-D-mannopyranosyl-(1->2)-alpha-D-glucopyranosyl]-3-phospho-glycerate + GDP + H(+)
Left side:
- (2R)-2-O-(alpha-D-glucopyranosyl)-3-phospho-glycerate [2-O-(α-D-glucopyranosyl)-3-O-phosphonato-D-glycerate(3−)]: CHEBI:62600; formula C9H14O12P, charge -3; SMILES O=C([O-])[C@@H](COP(=O)([O-])[O-])O[C@H]1O[C@H](CO)[C@@H](O)[C@H](O)[C@H]1O
- GDP-alpha-D-mannose [GDP-α-D-mannose(2−)]: CHEBI:57527; formula C16H23N5O16P2, charge -2; SMILES Nc1nc2c(ncn2[C@@H]2O[C@H](COP(=O)([O-])OP(=O)([O-])O[C@H]3O[C@H](CO)[C@@H](O)[C@H](O)[C@@H]3O)[C@@H](O)[C@H]2O)c(=O)[nH]1
Right side:
- (2R)-2-O-[alpha-D-mannopyranosyl-(1->2)-alpha-D-glucopyranosyl]-3-phospho-glycerate [2-O-[α-D-mannopyranosyl-(1→2)-α-D-glucopyranosyl]-3-O-phosphonato-D-glycerate(3−)]: CHEBI:62602; formula C15H24O17P, charge -3; SMILES O=C([O-])[C@@H](COP(=O)([O-])[O-])O[C@H]1O[C@H](CO)[C@@H](O)[C@H](O)[C@H]1O[C@H]1O[C@H](CO)[C@@H](O)[C@H](O)[C@@H]1O
- GDP [GDP(3−)]: CHEBI:58189; formula C10H12N5O11P2, charge -3; SMILES Nc1nc2c(ncn2[C@@H]2O[C@H](COP(=O)([O-])OP(=O)([O-])[O-])[C@@H](O)[C@H]2O)c(=O)[nH]1
- H(+) [hydron]: CHEBI:15378; formula H, charge 1; SMILES [H+]
Reaction SMILES (left to right): O=C([O-])[C@@H](COP(=O)([O-])[O-])O[C@H]1O[C@H](CO)[C@@H](O)[C@H](O)[C@H]1O.NC1=NC2=C(N=CN2[C@@H]2O[C@H](COP(=O)([O-])OP(=O)([O-])O[C@H]3O[C@H](CO)[C@@H](O)[C@H](O)[C@@H]3O)[C@@H](O)[C@H]2O)C(=O)N1>>O=C([O-])[C@@H](COP(=O)([O-])[O-])O[C@H]1O[C@H](CO)[C@@H](O)[C@H](O)[C@H]1O[C@H]1O[C@H](CO)[C@@H](O)[C@H](O)[C@@H]1O.NC1=NC2=C(N=CN2[C@@H]2O[C@H](COP(=O)([O-])OP(=O)([O-])[O-])[C@@H](O)[C@H]2O)C(=O)N1.[H+]
Status: approved, chemically balanced.
Cross-references: MetaCyc RXN-12029; KEGG R09667

Enzymes curated in Swiss-Prot (1 proteins, 1 organisms):
- Petrotoga mobilis (strain DSM 10674 / SJ95): mggA, Mannosylglucosyl-3-phosphoglycerate synthase (A9BHJ0; experimental; PMID:20061481)

Literature: PMID:20061481
